MAGEB18 (melanoma antigen family B, 18)
Signalling relations curated in SPIKE. Organism: Homo sapiens.

- Interacts with: LNX1 (Y2H) [PMID 16189514, 17145710]; TRIM37 (Y2H) [PMID 16189514, 17145710]; GABPB1 (Y2H) [PMID 17145710]; TP53 (Y2H) [PMID 16189514, 17145710]; TNIP1 (Y2H) [PMID 16189514, 17145710]